3-hexulose-6-phosphate synthase
KEGG ortholog K08093
Symbol: hxlA
EC: 4.1.2.43

[Reactions catalysed]
- D-Ribulose 5-phosphate + Formaldehyde <=> D-arabino-Hex-3-ulose 6-phosphate (R05338)

[Pathways]
- Pentose phosphate pathway (map00030)
- Methane metabolism (map00680)
- Metabolic pathways (map01100)
- Microbial metabolism in diverse environments (map01120)
- Carbon metabolism (map01200)
- Biosynthesis of amino acids (map01230)

[Modules]
- Formaldehyde assimilation, ribulose monophosphate pathway (M00345)
- Pentose phosphate pathway, archaea, fructose-6P => ribose-5P (M00580)

[Functional classification]
- Enzymes > 4. Lyases > 4.1  Carbon-carbon lyases > 4.1.2  Aldehyde-lyases > 4.1.2.43  3-hexulose-6-phosphate synthase

[Genes in model organisms]
- Bacillus subtilis subsp. subtilis 168: hxlA

[Cross-references]
- COG: COG0269
- GO: 0043801

[References]
- Yasueda H et al. Bacillus subtilis yckG and yckF encode two key enzymes of the ribulose monophosphate pathway used by methylotrophs, and yckH is required for their expression. J Bacteriol 181:7154-60 (1999) doi:10.1128/JB.181.23.7154-7160.1999
- Yanase H et al. Cloning and sequence analysis of the gene encoding 3-hexulose-6-phosphate synthase from the methylotrophic bacterium, Methylomonas aminofaciens 77a, and its expression in Escherichia coli. FEMS Microbiol Lett 135:201-5 (1996) PMID:8595859
